Pathway figure: Biosynthetic pathway of cholesterol synthesis and the action of red yeast rice in it
Paper: A Review of Red Yeast Rice, a Traditional Fermented Food in Japan and East Asia: Its Characteristic Ingredients and Application in the Maintenance and Improvement of Health in Lipid Metabolism and the Circulatory System. Hiroyuki Fukami, et al. Molecules. 2021 Mar;26(6):1619. PMC8001704, Figure 12
